Pathway: tRNA-queuosine biosynthesis
Organism: Paraburkholderia phytofirmans (strain DSM 17436 / LMG 22146 / PsJN) (Burkholderia phytofirmans)

Class: tRNA modification

Member: S-adenosylmethionine:tRNA ribosyltransferase-isomerase, gene queA (Bphyt_0698), UniProt B2SX83, EC 2.4.99.17
  7-aminomethyl-7-carbaguanosine(34) in tRNA + S-adenosyl-L-methionine = epoxyqueuosine(34) in tRNA + adenine + L-methionine + 2 H(+) [RHEA:32155]
  Location: Cytoplasm
  Function: Transfers and isomerizes the ribose moiety from AdoMet to the 7-aminomethyl group of 7-deazaguanine (preQ1-tRNA) to give epoxyqueuosine (oQ-tRNA).
  Evidence for the pathway: by sequence model
Member: NADPH-dependent 7-cyano-7-deazaguanine reductase, gene queF (Bphyt_0643), UniProt B2SX29, EC 1.7.1.13
  7-aminomethyl-7-carbaguanine + 2 NADP(+) = 7-cyano-7-carbaguanine + 2 NADPH + 3 H(+) [RHEA:13409]
  Location: Cytoplasm
  Evidence for the pathway: by sequence model
